Ruzotolimod (USAN/INN)
KEGG drug D12521

## Properties
Formula: C14H18N4O5S
Exact mass: 354.0998
Mol weight: 354.38

## Efficacy
Antiviral, Antineoplastic, Toll-like receptor agonist

## Targets
TLR7

## Pathways of the targets
Neutrophil extracellular trap formation (hsa04613)
Toll-like receptor signaling pathway (hsa04620)

## Classification
Target-based classification of drugs > Signaling molecules and receptors > Pattern recognition receptors > Toll-like receptors > TLR7

## Comment
Treatment of chronic viral infections, cancer, and autoimmune disorders

## Cross-references
PubChem: 497620934
